SPIKE map: The GJB2 Interactions in the Ear

Organism: Homo sapiens

Mutations in GJB2, the gene encoding the gap-junction protein connexin 26, are the most common cause of autosomal recessive non-syndromic deafness in many populations across the world. Recent findings show that in addition to the role in the circulation of potassium ions in the inner ear, in which other connexins are involved as well, gap junctions have been implicated in intercellular signaling among nonsensory cells, together with proteins of the epithelial support complex (ESC), and may be involved in the maintenance of the endothelial barrier in the stria vascularis.

Compartments: SPIKE_cell

Species
- Active_MIR181A2: GeneID 406954
- Active_WNT1: GeneID 7471
- Active_ZBTB16: GeneID 7704
- Active_STAT1: GeneID 6772
- Active_NOTCH1: GeneID 4851
- Active_GJB2: GeneID 2706
- Active_CDKN1C: GeneID 1028
- Active_CDKN1B: GeneID 1027
- Active_ESR1: GeneID 2099
- Active_HDAC3: GeneID 8841
- Active_POU4F3: GeneID 5459
- Active_GJB3: GeneID 2707
- Active_HHIP: GeneID 64399
- Active_SKP1: GeneID 6500
- Active_MYCN: GeneID 4613
- Active_BDNF: GeneID 627
- Active_GJB6: GeneID 10804
- Active_NTF3: GeneID 4908
- Active_MIR145: GeneID 406937
- Active_FBXO2: GeneID 26232
- Active_CCND1: GeneID 595
- Active_BAX: GeneID 581
- Active_PROX1: GeneID 5629
- Active_ATOH1: GeneID 474
- Active_KIT: GeneID 3815
- Active_GFI1: GeneID 2672
- Active_FBXO5: GeneID 26271
- Active_MLL: GeneID 4297
- Active_AKT1: GeneID 207
- Active_TP53: GeneID 7157
- Active_LHX3: GeneID 8022
- Active_JAG1: GeneID 182
- Active_FBXW7: GeneID 55294
- Active_CUL1: GeneID 8454
- Active_HDAC1: GeneID 3065
- Active_HDAC2: GeneID 3066
- Active_MIR222: GeneID 407007
- Active_MIR221: GeneID 407006
- Active_MYC: GeneID 4609
- Active_EGFR: GeneID 1956
- Active_ERBB3: GeneID 2065
- Active_MUSK: GeneID 4593
- Active_FLT4: GeneID 2324
- Active_FLT1: GeneID 2321
- Active_FGFR2: GeneID 2263
- Active_ERBB4: GeneID 2066
- Active_ROR2: GeneID 4920
- Active_EPHB3: GeneID 2049
- Active_EPHB2: GeneID 2048
- Active_EPHB1: GeneID 2047
- Active_EPHA4: GeneID 2043
- Active_FGFR4: GeneID 2264
- Active_EPHA2: GeneID 1969
- Active_DDR2: GeneID 4921
- Active_ROR1: GeneID 4919
- Active_NTRK2: GeneID 4915
- Active_DDR1: GeneID 780
- Active_LTK: GeneID 4058
- Active_AXL: GeneID 558
- Active_TYRO3: GeneID 7301
- Active_KDR: GeneID 3791
- Active_TEK: GeneID 7010
- Active_EPHA3: GeneID 2042
- Active_MERTK: GeneID 10461
- Active_FGFR3: GeneID 2261
- Active_NTRK3: GeneID 4916
- Active_NTRK1: GeneID 4914
- Active_MET: GeneID 4233
- Active_ALK: GeneID 238
- Active_ROS1: GeneID 6098
- Active_EPHA1: GeneID 2041
- Active_MST1R: GeneID 4486
- Active_TIE1: GeneID 7075
- Active_EPHA8: GeneID 2046
- Active_FLT3: GeneID 2322
- Active_ABL1: GeneID 25
- Active_EPHA7: GeneID 2045
- Active_EPHB4: GeneID 2050
- Active_EPHA5: GeneID 2044
- Active_SCF-FBXW7: symbol Active_SCF; GeneID 6500; GeneID 8454; GeneID 55294
- Active_SCF-FBX4-aLpha-B Crystallin: symbol Active_SCF_FBX4_aLpha_B_Crystallin; GeneID 6500
- Active_SCF-FBXO31: symbol Active_SCF_FBXO31; GeneID 6500; GeneID 8454
- Active_SCF-SKP2 ubiquitin ligasse: symbol Active_SCF_SKP2; GeneID 6500
- mir_221: GeneID 407006; GeneID 407007
- Receptor Tyrosine Kinases: symbol RTKs; GeneID 1956; GeneID 2065; GeneID 4593; GeneID 2324; GeneID 2321; GeneID 2263; GeneID 2066; GeneID 4920
- NonActive_CCND1: GeneID 595
- NonActive_CDKN1B: GeneID 1027
- NonActive_KIT: GeneID 3815
- NonActive_MYC: GeneID 4609
- NonActive_NOTCH1: GeneID 4851
- NonActive_JAG1: GeneID 182
- NonActive_FBXO5: GeneID 26271
- NonActive_GJB6: GeneID 10804
- NonActive_GJB2: GeneID 2706
- NonActive_CDKN1C: GeneID 1028
- NonActive_ESR1: GeneID 2099
- mRNA_CUL1: GeneID 8454
- mRNA_FBXW7: GeneID 55294
- mRNA_CDKN1B: GeneID 1027
- mRNA_BDNF: GeneID 627
- mRNA_POU4F3: GeneID 5459
- mRNA_GFI1: GeneID 2672
- mRNA_CDKN1C: GeneID 1028
- mRNA_ATOH1: GeneID 474
- mRNA_BAX: GeneID 581
- mRNA_NTF3: GeneID 4908
- mRNA_LHX3: GeneID 8022
- mRNA_KIT: GeneID 3815
- mRNA_STAT1: GeneID 6772
- mRNA_JAG1: GeneID 182
- mRNA_NOTCH1: GeneID 4851

Reactions
1. SCF-FBXW7_containment: Active_SKP1 + Active_CUL1 + Active_FBXW7 <=> Active_SCF-FBXW7
2. SCF-FBX4-aLpha-B Crystallin_containment: Active_SKP1 <=> Active_SCF-FBX4-aLpha-B Crystallin
3. SCF-FBXO31_containment: Active_SKP1 + Active_CUL1 <=> Active_SCF-FBXO31
4. SCF-SKP2 ubiquitin ligasse_containment: Active_SKP1 <=> Active_SCF-SKP2 ubiquitin ligasse
5. Regulation_of_SCF-FBXO31_on_CCND1_using_Ubiquitination (ubiquitination): NonActive_CCND1 => Active_CCND1
   inhibitor: Active_SCF-FBXO31
6. Regulation_of_SCF-FBX4-aLpha-B Crystallin_on_CCND1_using_Ubiquitination (ubiquitination): NonActive_CCND1 => Active_CCND1
   inhibitor: Active_SCF-FBX4-aLpha-B Crystallin
7. Regulation_of_AKT1_on_CDKN1B_using_Phosphorylation (phosphorylation): NonActive_CDKN1B => Active_CDKN1B
   catalyst: Active_AKT1
8. Regulation_of_MIR221_on_KIT_using_N/A: NonActive_KIT => Active_KIT
   inhibitor: Active_MIR221
9. Regulation_of_FBXW7_on_MYC_using_Ubiquitination (ubiquitination): NonActive_MYC => Active_MYC
   inhibitor: Active_FBXW7
10. Regulation_of_SCF_on_NOTCH1_using_Ubiquitination (ubiquitination): NonActive_NOTCH1 => Active_NOTCH1
   inhibitor: Active_SCF-FBXW7
11. Regulation_of_SCF_on_MYC_using_Ubiquitination (ubiquitination): NonActive_MYC => Active_MYC
   inhibitor: Active_SCF-FBXW7
12. Regulation_of_JAG1_on_CDKN1B_using_Other: NonActive_CDKN1B => Active_CDKN1B
   catalyst: Active_JAG1
13. Regulation_of_SCF_on_CDKN1B_using_Ubiquitination (ubiquitination): NonActive_CDKN1B => Active_CDKN1B
   inhibitor: Active_SCF-FBXW7
14. Regulation_of_WNT1_on_JAG1_using_Other: NonActive_JAG1 => Active_JAG1
   catalyst: Active_WNT1
15. Regulation_of_SCF_on_FBXO5_using_Ubiquitination (ubiquitination): NonActive_FBXO5 => Active_FBXO5
   inhibitor: Active_SCF-FBXW7
16. Regulation_of_GJB2_on_GJB6_using_N/A: NonActive_GJB6 => Active_GJB6
   catalyst: Active_GJB2
17. Regulation_of_GJB6_on_GJB2_using_N/A: NonActive_GJB2 => Active_GJB2
   catalyst: Active_GJB6
18. Regulation_of_MIR221_on_CDKN1B_using_N/A: NonActive_CDKN1B => Active_CDKN1B
   inhibitor: Active_MIR221
19. Regulation_of_MIR222_on_CDKN1B_using_N/A: NonActive_CDKN1B => Active_CDKN1B
   inhibitor: Active_MIR222
20. Regulation_of_MIR221_on_CDKN1C_using_N/A: NonActive_CDKN1C => Active_CDKN1C
   inhibitor: Active_MIR221
21. Regulation_of_MIR222_on_CDKN1C_using_N/A: NonActive_CDKN1C => Active_CDKN1C
   inhibitor: Active_MIR222
22. Regulation_of_MIR221_on_ESR1_using_N/A: NonActive_ESR1 => Active_ESR1
   inhibitor: Active_MIR221
23. Regulation_of_MIR222_on_ESR1_using_N/A: NonActive_ESR1 => Active_ESR1
   inhibitor: Active_MIR222
24. Regulation_of_MYC_on_CUL1_using_Transcription Regulation (transcription): mRNA_CUL1 => Active_CUL1
   catalyst: Active_MYC
25. Regulation_of_TP53_on_FBXW7_using_Transcription Regulation (transcription): mRNA_FBXW7 => Active_FBXW7
   catalyst: Active_TP53
26. Regulation_of_MIR181A2_on_CDKN1B_using_Translational Regulation (translation): mRNA_CDKN1B => NonActive_CDKN1B
   inhibitor: Active_MIR181A2
27. Regulation_of_POU4F3_on_BDNF_using_Transcription Regulation (transcription): mRNA_BDNF => Active_BDNF
   catalyst: Active_POU4F3
28. Regulation_of_ATOH1_on_POU4F3_using_Transcription Regulation (transcription): mRNA_POU4F3 => Active_POU4F3
   catalyst: Active_ATOH1
29. Regulation_of_POU4F3_on_GFI1_using_Transcription Regulation (transcription): mRNA_GFI1 => Active_GFI1
   catalyst: Active_POU4F3
30. Regulation_of_PROX1_on_GFI1_using_Translational Regulation (translation): mRNA_GFI1 => Active_GFI1
   inhibitor: Active_PROX1
31. Regulation_of_GFI1_on_CDKN1C_using_Translational Regulation (translation): mRNA_CDKN1C => NonActive_CDKN1C
   catalyst: Active_GFI1
32. Regulation_of_PROX1_on_ATOH1_using_Transcription Regulation (transcription): mRNA_ATOH1 => Active_ATOH1
   inhibitor: Active_PROX1
33. Regulation_of_GFI1_on_BAX_using_Transcription Regulation (transcription): mRNA_BAX => Active_BAX
   inhibitor: Active_GFI1
34. Regulation_of_MIR221_on_CDKN1B_using_mRNA stability (translation): mRNA_CDKN1B => NonActive_CDKN1B
   inhibitor: Active_MIR221
35. Regulation_of_POU4F3_on_NTF3_using_Transcription Regulation (transcription): mRNA_NTF3 => Active_NTF3
   catalyst: Active_POU4F3
36. Regulation_of_ZBTB16_on_GFI1_using_Transcription Regulation (transcription): mRNA_GFI1 => Active_GFI1
   inhibitor: Active_ZBTB16
37. Regulation_of_POU4F3_on_LHX3_using_Transcription Regulation (transcription): mRNA_LHX3 => Active_LHX3
   catalyst: Active_POU4F3
38. Regulation_of_STAT1_on_CDKN1B_using_Transcription Regulation (transcription): mRNA_CDKN1B => NonActive_CDKN1B
   catalyst: Active_STAT1
39. Regulation_of_MIR222_on_KIT_using_mRNA stability (translation): mRNA_KIT => NonActive_KIT
   inhibitor: Active_MIR222
40. Regulation_of_MIR145_on_STAT1_using_mRNA stability (translation): mRNA_STAT1 => Active_STAT1
   inhibitor: Active_MIR145
41. Regulation_of_NOTCH1_on_JAG1_using_Transcription Regulation (transcription): mRNA_JAG1 => NonActive_JAG1
   catalyst: Active_NOTCH1
42. Regulation_of_JAG1_on_NOTCH1_using_Transcription Regulation (transcription): mRNA_NOTCH1 => NonActive_NOTCH1
   catalyst: Active_JAG1
43. Regulation_of_MLL_on_CDKN1B_using_Transcription Regulation (transcription): mRNA_CDKN1B => NonActive_CDKN1B
   catalyst: Active_MLL